Reaction: all-trans-phytoene + Plastoquinone = Plastoquinol + All-trans-Phytofluene
Not balanced or not checked.
Compounds:
- all-trans-phytoene (MNXM1370263; chebi:8191), C40H64, charge 0, SMILES CC(C)=CCC/C(C)=C/CC/C(C)=C/CC/C(C)=C/C=C/C=C(\C)CC/C=C(\C)CC/C=C(\C)CCC=C(C)C
- Plastoquinone (MNXM145596; biggM:pq)
- Plastoquinol (MNXM145595; biggM:pqh2)
- All-trans-Phytofluene (MNXM148438; biggM:phytfl)

The same reaction in each source database:
- BiGG: All-trans-Phytofluene + Plastoquinol = All-trans-Phytoene + Plastoquinone

Names: Phytoene desaturase (1)

Source identifiers: BiGG PDS1
MetaNetX MNXR102435
